fludarabine
Rattus norvegicus, Comparative Toxicogenomics Database, MeSH C024352

Interactions in context:
- fludarabine inhibits the reaction [Dexamethasone results in increased expression of BAK1 protein] (PMID 30506661)
- fludarabine inhibits the reaction [Dexamethasone results in increased expression of BAX protein] (PMID 30506661)
- fludarabine inhibits the reaction [Dexamethasone results in decreased expression of BCL2 protein] (PMID 30506661)
- fludarabine inhibits the reaction [Dexamethasone results in decreased expression of BCL2L1 protein] (PMID 30506661)
- fludarabine inhibits the reaction [Dexamethasone results in increased cleavage of CASP3 protein] (PMID 30506661)
- fludarabine inhibits the reaction [Dexamethasone results in increased cleavage of CASP9 protein] (PMID 30506661)
- fludarabine inhibits the reaction [Dexamethasone results in increased phosphorylation of STAT1 protein] (PMID 30506661)

Effects on cell and tissue processes:
- fludarabine inhibits the reaction [Dibutyl Phthalate results in increased positive regulation of apoptotic process], in Pancreas, Insulin-Secreting Cells (PMID 32810643)
- fludarabine results in increased positive regulation of cell death, in Pituitary Gland, Cell Line, Tumor (PMID 31566444)
